SERPINB3 (serpin peptidase inhibitor, clade B (ovalbumin), member 3)
Signalling relations curated in SPIKE. Organism: Homo sapiens.

Interacts with: CTSL (IP) [PMID 16189514]; CTSK (IP) [PMID 16189514]; CTSS (IP) [PMID 16189514]; TNFRSF1B (Y2H) [PMID 14743216, 17145710]; USF2 (Y2H) [PMID 17145710, 17353931]